Aryl hydrocarbon receptor pathway
Bos taurus pathway, WikiPathways WP3205
This pathway was inferred from Homo sapiens pathway WP2873 with a 92.0% conversion rate.
Classified as: signaling pathway

The aryl hydrocarbon receptor (AhR) is a transcription factor (part of the group of nuclear receptors) that responds to the presence of aromatic hydrocarbons. It regulates genes involved xenobiotic metabolism (including for example cytochrome P540 enzymes).

How the pathway is wired (the order is not curated; it follows the arrows of the diagram):
1. Ligand -> AHR
2. CDC37 -> SRC:CDC37 complex (dashed line)
3. SRC:AIP:AHR:HSP90AA1:PTGES3 complex -> AHR:Ligand complex + (HSP90AA1, AIP, SRC, PTGES3)
4. SRC -> SRC
5. SRC -> EGFR (dashed line)
6. EGFR -> [EGFR pathway]
7. [EGFR pathway] -> TNF
8. TNF -| CYP1A1 [nucleus]
9. TNF -> CYP1B1 [nucleus]
10. AHR -> ARNT:AHR:Ligand complex (with ARNT)
11. ARNT:AHR:Ligand complex -> XRE (ARNT:AHR:Ligand complex)
12. AHRR [nucleus] -| XRE (ARNT:AHR:Ligand complex)
13. AHR [nucleus] is linked to Genes [nucleus]
14. XRE [nucleus] is linked to Genes [nucleus]

Also drawn, without a connecting line: Co-activators (EP300, NCOA1); (IFNG, SERPINB2, TGFB1, IL12A, IL17B, IL1B, IL12B, MGST1); (JUNB, NFE2L2); (CDKN1B, JUND, IGFBP1, JUN, IL2, HES1); (UGT1A3, UGT1A4, UGT1A9, UGT1A7, UGT1A6, UGT1A1)

Members (44): HSP90AA1, EP300, SRC, AIP, AHR, EGFR, TNF, ARNT, CDC37, PTGES3, NCOA1, UGT1A3, SLC7A5, UGT1A4, MYOF, IFNG, SERPINB2, TGFB1, CAP2, POLK, IL12A, CES3, IL17B, IL1B, JUNB, IL12B, MGST1, UGT1A6, AHRR, CDKN1B, CYP1B1, UGT1A1, ALDH3A1, GSTA2, JUND, NQO1, IGFBP1, NFE2L2, BAX, JUN, CYP1A2, IL2, HES1, CYP1A1

Compounds: Ligand

Linked pathways: EGFR pathway
Diagram labels: Drug and steroid metabolism; Inflammation; Other; Cell proliferation and differentiation; Phase 2 metabolism; TATA box; Transcription factors
Notes on components:
- Ligand: Omeprazole, TCDD, PCB
Literature for components:
- UGT1A3: PMID 21420387
- LAT (SLC7A5): PMID 20619336
- UGT1A4: PMID 21420387
- MYOF: PMID 20619336
- IFNG: PMID 16289099
- SERPINB2: PMID 12573486
- TGFB1: PMID 12573486
- CAP2: PMID 15598615
- UGT1A9: PMID 21420387
- POLK: PMID 12573486
- UGT1A7: PMID 21420387
- IL12A: PMID 16289099
- CES3: PMID 15598615
- IL17B: PMID 20619336
- IL1B: PMID 12573486
- JUNB: PMID 12573486
- IL12B: PMID 16289099
- MGST1: PMID 17944540
- UGT1A6: PMID 21420387, 18288955, 17266942
- AHRR: PMID 12573486
- CDKN1B: PMID 12573486
- CYP1B1: PMID 12573486, 18288955, 17266942, 15598615, 20619336
- UGT1A1: PMID 21420387, 18288955, 17266942
- ALDH3A1: PMID 20619336
- GSTA2: PMID 18288955, 17266942
- JUND: PMID 17952121
- NQO1: PMID 18288955, 17266942
- IGFBP1: PMID 15496506
- NFE2L2: PMID 17266942
- BAX: PMID 12573486
- JUN: PMID 15897893
- CYP1A2: PMID 12573486, 18288955, 17266942, 15598615, 20619336
- IL2: PMID 11120824
- HES1: PMID 21226706
- CYP1A1: PMID 12573486, 20619336, 17266942, 18288955, 15598615
References:
- Rowlands JC et al. (1997) Aryl hydrocarbon receptor-mediated signal transduction. Crit Rev Toxicol. PMID 9099515
- Haarmann-Stemmann T et al. (2009) Growth factors, cytokines and their receptors as downstream targets of arylhydrocarbon receptor (AhR) signaling pathways. Biochem Pharmacol. PMID 18848820
- Bock KW et al. (2006) Ah receptor: dioxin-mediated toxic responses as hints to deregulated physiologic functions. Biochem Pharmacol. PMID 16545780
- Fijten RR et al. (2013) Pathways for ligand activated nuclear receptors to unravel the genomic responses induced by hepatotoxicants. Curr Drug Metab. PMID 24261707
- Bock KW (2011) From differential induction of UDP-glucuronosyltransferases in rat liver to characterization of responsible ligand-activated transcription factors, and their multilevel crosstalk in humans. Biochem Pharmacol. PMID 21420387
- Le Vee M et al. (2010) Involvement of aryl hydrocarbon receptor in basal and 2,3,7,8-tetrachlorodibenzo-p-dioxin-induced expression of target genes in primary human hepatocytes. Toxicol In Vitro. PMID 20619336
- Rodríguez-Sosa M et al. (2005) Over-production of IFN-gamma and IL-12 in AhR-null mice. FEBS Lett. PMID 16289099
- Mimura J et al. (2003) Functional role of AhR in the expression of toxic effects by TCDD. Biochim Biophys Acta. PMID 12573486
- Vezina CM et al. (2004) Subchronic exposure to TCDD, PeCDF, PCB126, and PCB153: effect on hepatic gene expression. Environ Health Perspect. PMID 15598615
- Hockley SL et al. (2007) AHR- and DNA-damage-mediated gene expression responses induced by benzo(a)pyrene in human cell lines. Chem Res Toxicol. PMID 17944540
- Pavek P et al. (2008) Xenobiotic-induced transcriptional regulation of xenobiotic metabolizing enzymes of the cytochrome P450 superfamily in human extrahepatic tissues. Curr Drug Metab. PMID 18288955
- Köhle C et al. (2007) Coordinate regulation of Phase I and II xenobiotic metabolisms by the Ah receptor and Nrf2. Biochem Pharmacol. PMID 17266942
- Weiss C et al. (2008) TCDD deregulates contact inhibition in rat liver oval cells via Ah receptor, JunD and cyclin A. Oncogene. PMID 17952121
- Marchand A et al. (2005) 2,3,7,8-Tetrachlorodibenzo-p-dioxin induces insulin-like growth factor binding protein-1 gene expression and counteracts the negative effect of insulin. Mol Pharmacol. PMID 15496506
- Weiss C et al. (2005) TCDD induces c-jun expression via a novel Ah (dioxin) receptor-mediated p38-MAPK-dependent pathway. Oncogene. PMID 15897893
- Jeon MS et al. (2000) The murine IL-2 promoter contains distal regulatory elements responsive to the Ah receptor, a member of the evolutionarily conserved bHLH-PAS transcription factor family. J Immunol. PMID 11120824
- Lindsey S et al. (2011) The aryl hydrocarbon receptor (AHR) transcription factor regulates megakaryocytic polyploidization. Br J Haematol. PMID 21226706